# GNB/GNG
Type: complex
Organism: Homo sapiens
Identifier: SIGNOR-C202
Members: GNG2, GNB1

Targets:
- GNB/GNG (complex) up-regulates PI3K (complex). PMID 23994464
- GNB/GNG (complex) up-regulates PLCB2. PMID 23994464
- GNB/GNG (complex) up-regulates PLCB3. PMID 23994464
- GNB/GNG (complex) down-regulates the activity of ADCY5 by binding. PMID 9707174
- GNB/GNG (complex) down-regulates the activity of ADCY6 by binding. PMID 9707174
- GNB/GNG (complex) down-regulates the activity of CACNA1B by binding. PMID 20655485